Hexan-1-ol-6-oate (cpd03639) in ModelSEED biochemistry

formula C6H10O3, charge 0, mass 130.0

Formed in:
- H2O + 2-Oxepanone <=> 2 H+ + Hexan-1-ol-6-oate (rxn02662)
Consumed in:
- NADP + Hexan-1-ol-6-oate <=> NADPH + 6-Oxohexanoate (rxn03454)